Sphingolipid metabolism in Arabidopsis thaliana
Subsystem of OptFlux repository model AraGEM, a genome-scale metabolic model of Arabidopsis thaliana. It holds 9 reactions and 78 genes.

1. serine C-palmitoyltransferase, putative (R01281_c), EC 2.3.1.50
   Palmitoyl-CoA + L-Serine_c → 3-Dehydrosphinganine + CoA_c + CO2_c  (cytosol)
   Genes: SPT1 or AT3G48790 or LCB2

2. Sphinganine:NADP+ 3-oxidoreductase (R02978_c), EC 1.1.1.102
   3-Dehydrosphinganine + NADPH + H+_c → Sphinganine + NADP+  (cytosol)

3. putative ceramide kinase (R01495_c), EC 2.7.1.138
   ADP_c + Ceramide 1-phosphate → ATP_c + N-Acylsphingosine  (cytosol)

4. pyridoxal-dependent decarboxylase family protein (R02464_c), EC 4.1.2.27
   Sphinganine 1-phosphate → Ethanolamine phosphate + Hexadecanal  (cytosol)
   Genes: DPL1

5. pyridoxal-dependent decarboxylase family protein (R06516_c), EC 4.1.2.27
   Sphingosine 1-phosphate → Ethanolamine phosphate + Hexadecanal  (cytosol)
   Genes: DPL1

6. fatty acid desaturase family protein (R06519_c), EC 1.14.-.-
   Dihydroceramide + Reduced acceptor + Oxygen_c → N-Acylsphingosine + Acceptor + 2 H2O_c  (cytosol)
   Genes: CYP78A8 or CYP86A4 or CYP77B1 or CYP71A18 or CYP71B28 or CYP71B29 or CYP78A5 or CYP71A12 or CYP71A13 or LYC or CYP90D1 or CYP71B16 or CYP71B17 or CYP71B19 or CYP71B21 or CYP71B22 or CYP71B23 or CYP71B3 or CYP71B24 or CYP71B25 or CYP71B4 or CYP71B26 or CYP71B34 or CYP71B35 or CYP71B36 or PAD3 or BR6OX2 or CYP71B38 or BT2 or CYP76G1 or CYP71B5 or CYP71B30P or CYP71B31 or CYP94D2 or DES-1-LIKE or CYP71A19 or CYP71A20 or CYP705A2 or CYP705A3 or CYP82C4 or FAH1 or ROT3 or CYP81H1 or CYP81D5 or CYP81D4 or CYP81D3 or CYP81D2 or CYP81D8 or CYP81F3 or CYP81F4 or CYP91A2 or CYP84A4 or CYP77A9 or CYP77A4 or CPD or CYP78A7 or CYP86B1 or CYP71A15 or CYP71A14 or CYP71B11 or CYP71B12 or CYP71B13 or CYP71B14 or CYP81D1 or BR6OX1 or CYP71A16 or CYP96A4 or LUT2 or CYP81F2 or CYP71B10 or CYP86A1

7. glycosyl hydrolase family 35 protein (R03355_c), EC 3.2.1.23
   beta-D-Galactosyl-1,4-beta-D-glucosylceramide + H2O_c → Glucosylceramide + beta-D-Galactose  (cytosol)
   Genes: BGAL2 or AT3G54440

8. alpha-galactosidase, putative / melibiase, putative / alpha-D-galactoside galactohydrolase, putative (R04019_c), EC 3.2.1.22
   Digalactosylceramide + H2O_c → Galactosylceramide + Galactose  (cytosol)
   Genes: AT3G56310

9. alkaline phytoceramidase family / aPHC family (R06518_c), EC 3.5.1.23
   Dihydroceramide + H2O_c → Fatty acid + Sphinganine  (cytosol)